hyfR regulon
Escherichia coli str. K-12 substr. MG1655, Abasy Atlas

Regulator gene: b2491, DNA-binding transcriptional activator HyfR

Activated targets (12):
- hyfJ (b2490), hydrogenase 4 component J, putative protein processing element: weak evidence
- hyfI (b2489), hydrogenase 4, small subunit: weak evidence
- hyfH (b2488), hydrogenase 4, component H: weak evidence
- hyfC (b2483), hydrogenase 4, component C: weak evidence
- hyfB (b2482), hydrogenase 4, component B: weak evidence
- hyfA (b2481), hydrogenase 4, component A: weak evidence
- hyfG (b2487), hydrogenase 4, large subunit: weak evidence
- hyfF (b2486), hydrogenase 4, component F: weak evidence
- hyfE (b2485), hydrogenase 4, component E: weak evidence
- hyfD (b2484), hydrogenase 4, component D: weak evidence
- hyfR (b2491), HyfR DNA-binding transcriptional activator: weak evidence
- focB (b2492), FocB formate FNT transporter: weak evidence
